# SNX1-SNX32 sorting nexin complex
Type: complex
Organism: Homo sapiens
Identifier: SIGNOR-C701
Members: SNX32, SNX1

Curated causal relations that act on it:
- SNX1 (Sorting nexin-1) is a component of SNX1-SNX32 sorting nexin complex (complex).
  Evidence (PMID 37158588; Homo sapiens): SNX32 is a component of the recently identified endosomal SNX-BAR sorting complex for promoting exit 1 (ESCPE-1), a heterodimer of SNX1/SNX2 associated with SNX5/SNX6/SNX32.
- SNX32 (Sorting nexin-32) is a component of SNX1-SNX32 sorting nexin complex (complex).
  Evidence (PMID 37158588; Homo sapiens): SNX32 is a component of the recently identified endosomal SNX-BAR sorting complex for promoting exit 1 (ESCPE-1), a heterodimer of SNX1/SNX2 associated with SNX5/SNX6/SNX32.